One subsystem of Published model mus_musculus, a genome-scale metabolic model of an organism that the file does not name: 30 reactions.
The model file names no subsystems; reactions are grouped by the subsystem or pathway that their identifiers have in BiGG, VMH, KEGG or MetaCyc, so a group may be only a fragment of its pathway.

1. (S)-malate:NAD+ oxidoreductase
   NAD+_mt [mitochondria] + (S)-Malate_mt [cytosol] ⇌ NADH_mt [cytosol] + Oxaloacetate_mt [mitochondria] + H+_mt [cytosol]

2. Citrate oxaloacetate-lyase ((pro-3S)-CH2COO- -> acetyl-CoA)
   H2O_mt [cytosol] + Acetyl-CoA_mt [mitochondria] + Oxaloacetate_mt [mitochondria] → CoA_mt [mitochondria] + Citrate_mt [cytosol]

3. Succinate:CoA ligase (ADP-forming)
   ATP_mt + CoA_mt + Succinate_mt ⇌ ADP_mt + Orthophosphate_mt + Succinyl-CoA_mt  (mitochondria)

4. Succinate:CoA ligase (GDP-forming)
   CoA_mt [mitochondria] + Succinate_mt [mitochondria] + GTP_mt [cytosol] ⇌ Orthophosphate_mt [mitochondria] + GDP_mt [cytosol] + Succinyl-CoA_mt [mitochondria]

5. Succinate:CoA ligase (GDP-forming)
   CoA_mt + Succinate_mt + ITP_mt ⇌ Orthophosphate_mt + Succinyl-CoA_mt + IDP_mt  (mitochondria)

6. succinyl-CoA:enzyme N6-(dihydrolipoyl)lysine S-succinyltransferase
   Succinyl-CoA_mt + Enzyme N6-(dihydrolipoyl)lysine_mt ⇌ CoA_mt + [Dihydrolipoyllysine-residue succinyltransferase] S-succinyldihydrolipoyllysine_mt  (mitochondria)

7. 2-Oxoglutarate:Thiamin diphosphate 2-oxidoreductase(decarboxylating
   NAD+_mt [mitochondria] + CoA_mt [mitochondria] + 2-Oxoglutarate_mt [cytosol] → NADH_mt [cytosol] + CO2_mt [cytosol] + Succinyl-CoA_mt [mitochondria]

8. Oxalosuccinate:NADP+ oxidoreductase (decarboxylating)
   NADP+_mt [mitochondria] + Oxalosuccinate_mt [mitochondria] ⇌ NADPH_mt [mitochondria] + CO2_mt [cytosol] + 2-Oxoglutarate_mt [cytosol] + H+_mt [cytosol]

9. Isocitrate:NADP+ oxidoreductase (decarboxylating)
   NADP+_mt [mitochondria] + Isocitrate_mt [mitochondria] ⇌ NADPH_mt [mitochondria] + H+_mt [cytosol] + Oxalosuccinate_mt [mitochondria]

10. citrate hydro-lyase
   Citrate_mt [cytosol] ⇌ H2O_mt [cytosol] + cis-Aconitate_mt [mitochondria]

11. (S)-Malate hydro-lyase
   (S)-Malate_mt [cytosol] ⇌ H2O_mt [cytosol] + Fumarate_mt [mitochondria]

12. isocitrate hydro-lyase
   Isocitrate_mt [mitochondria] ⇌ H2O_mt [cytosol] + cis-Aconitate_mt [mitochondria]

13. Succinate:ubiquinone oxidoreductase
   Succinate_mt + Ubiquinone_mt ⇌ Fumarate_mt + Ubiquinol_mt  (mitochondria)

14. (S)-malate:NAD+ oxidoreductase
   (S)-Malate ⇌ NADH + Oxaloacetate + H+  (cytosol)

15. Citrate oxaloacetate-lyase ((pro-3S)-CH2COO- -> acetyl-CoA)
   H2O + Acetyl-CoA + Oxaloacetate → Citrate  (cytosol)

16. ATP:citrate oxaloacetate-lyase ((pro-3S)-CH2COO- ->acetyl-CoA)
   ATP + Citrate → ADP + Acetyl-CoA + Oxaloacetate  (cytosol)

17. citrate hydro-lyase
   Citrate ⇌ H2O + cis-Aconitate  (cytosol)

18. isocitrate hydro-lyase
   Isocitrate ⇌ H2O + cis-Aconitate  (cytosol)

19. Pyruvate:carbon-dioxide ligase (ADP-forming)
   ATP_mt [mitochondria] + Pyruvate_mt [cytosol] + HCO3-_mt [mitochondria] → ADP_mt [mitochondria] + Orthophosphate_mt [mitochondria] + Oxaloacetate_mt [mitochondria]

20. Pyruvate:carbon-dioxide ligase (ADP-forming)
   ATP + Pyruvate + HCO3- → ADP + Oxaloacetate  (cytosol)

21. Succinate:CoA ligase (GDP-forming)
   Succinate + GTP ⇌ GDP + Succinyl-CoA  (cytosol)

22. Succinate:CoA ligase (GDP-forming)
   Succinate + ITP ⇌ Succinyl-CoA + IDP  (cytosol)

23. Isocitrate:NAD+ oxidoreductase (decarboxylating)
   NAD+_mt [mitochondria] + Isocitrate_mt [mitochondria] → NADH_mt [cytosol] + CO2_mt [cytosol] + 2-Oxoglutarate_mt [cytosol] + H+_mt [cytosol]

24. (S)-Malate hydro-lyase
   (S)-Malate ⇌ H2O + Fumarate  (cytosol)

25. Succinate:ubiquinone oxidoreductase
   Succinate ⇌ Fumarate + Ubiquinol  (cytosol)

26. Isocitrate:NADP+ oxidoreductase (decarboxylating)
   Isocitrate ⇌ NADPH + H+ + Oxalosuccinate  (cytosol)

27. Oxalosuccinate:NADP+ oxidoreductase (decarboxylating)
   Oxalosuccinate ⇌ NADPH + CO2 + 2-Oxoglutarate + H+  (cytosol)

28. 2-Oxoglutarate:Thiamin diphosphate 2-oxidoreductase(decarboxylating
   2-Oxoglutarate → NADH + CO2 + Succinyl-CoA  (cytosol)

29. 3-Carboxy-1-hydroxypropyl-ThPP:lipoamde
   3-Carboxy-1-hydroxypropyl-ThPP_mt + Enzyme N6-(lipoyl)lysine_mt → Thiamin diphosphate_mt + [Dihydrolipoyllysine-residue succinyltransferase] S-succinyldihydrolipoyllysine_mt  (mitochondria)

30. 3-Carboxy-1-hydroxypropyl-ThPP:lipoamde
   3-Carboxy-1-hydroxypropyl-ThPP + Enzyme N6-(lipoyl)lysine → Thiamin diphosphate + [Dihydrolipoyllysine-residue succinyltransferase] S-succinyldihydrolipoyllysine  (cytosol)

Subsystem: Citrate cycle (TCA cycle)